OptFlux repository model iNF518: genome-scale metabolic model of Lactococcus lactis

The model has 754 reactions, 650 metabolites and 517 genes. Metabolites by compartment: cytoplasm 545, extracellular 105.

Subsystems (reactions, genes):
- Exchange: 479, 338
- Transport: 90, 70
- Amino Acid Metabolism: 51, 41
- Nucleotide Salvage Pathways: 27, 9
- Folate Metabolism: 20, 15
- GlycolysisGluconeogenesis: 10, 13
- Cofactor and Prosthetic Group Biosynthesis: 8, 8
- Methionine Metabolism: 7, 5
- Pyruvate metabolism: 7, 13
- Alternate Carbon Metabolism: 6, 11
- Vitamins Cofactor Biosynthesis: 6, 6
- Arginine and Proline Metabolism: 5, 7
- Cysteine Metabolism: 4, 4
- Sterol Biosynthesis: 4, 4
- Cell Envelope Biosynthesis: 4, 4
- Tyrosine Tryptophan and Phenylalanine Metabolism: 3, 4
- Carbohydrate Metabolism: 3, 3
- Central Metabolism: 2, 1
- Nucleotide Metabolism: 2, 3
- Transport Extracellular: 2, 6
- Valine leucine and isoleucine metabolism: 2, 1
- Glycine and Serine Metabolism: 2, 2
- Cplx Carb: 2, 2
- Putative: 1, 1
- Alanine and aspartate metabolism: 1, 1
- Putative Transporters: 1, 1
- Glutamate metabolism: 1, 1
- Other: 1, 0
- Pentose Phosphate Cycle: 1, 2
- Lipid Cell Wall Metabolism: 1, 1
- amino acid metabolism: 1, 1

Biomass reaction biomass equation LLA specific: 0.0064 Polysaccharide units Lactis specific + 0.00074 DNA composition lactis specific + 0.00015 Lipoteichoic acid n16 with 0 38 ala and 062 gal + 0.119 peptidoglycan + 0.004201 Protein for biomass lactis specific v3 + 0.00329 RNA biosynthesis lactis + 39.4 ATP + 0.000138 Cardiolipin lactis specific + 0.0002 Coenzyme_A + 9.6e-05 diglucosyl 1 2 diacylglycerol + 39.4 H2O + 1.3e-05 1 lysyl phosphatidyl glycerol lactis specific + 1.3e-05 monoglucosyl 1 2 diacylglycerol + 0.002 Nicotinamide adenine dinucleotide + 6.1e-05 Phospatidylglycerol Lactis specific + 1e-05 5 6 7 8 Tetrahydrofolate + 1e-05 Thiamine_diphosphate + 0.0002 Undecaprenyl_diphosphate => 39.4 ADP + 39.4 H + 39.4 Phosphate

Biomass reaction biomass equation LLA specific: 0.0064 Polysaccharide units Lactis specific + 0.00074 DNA composition lactis specific + 0.00015 Lipoteichoic acid n16 with 0 38 ala and 062 gal + 0.119 peptidoglycan + 0.004201 Protein for biomass lactis specific v3 + 0.00329 RNA biosynthesis lactis + 0.000138 Cardiolipin lactis specific + 0.0002 Coenzyme_A + 9.6e-05 diglucosyl 1 2 diacylglycerol + H2O + 1.3e-05 1 lysyl phosphatidyl glycerol lactis specific + 1.3e-05 monoglucosyl 1 2 diacylglycerol + 0.002 Nicotinamide adenine dinucleotide + 6.1e-05 Phospatidylglycerol Lactis specific + 1e-05 5 6 7 8 Tetrahydrofolate + 1e-05 Thiamine_diphosphate + 0.0002 Undecaprenyl_diphosphate =>